Target: SMARCA4
Organism: Homo sapiens
Identifier: P51532
Protein name: SWI/SNF-related matrix-associated actin-dependent regulator of chromatin subfamily A member 4

Regulation collected from pathway and interaction resources:
SMARCB1 (SWI/SNF-related matrix-associated actin-dependent regulator of chromatin subfamily B member 1) activates SMARCA4 [BioGRID, HINT, HPRD, InnateDB, IntAct, SIGNOR, SPIKE, Wang; PMID 18414052, 10078207, 12368262, 15985610, 19164553, 22140357, 23540691, 30108113, 31759698, 32001526, 33961781, 34591612, 35271311, 8895581, 20506188, 35512704, 17145710]
ATM (Serine-protein kinase ATM) acts on SMARCA4 [PhosphoSite, SPIKE, iPTMnet; PMID 24413084, 17525332]
CREB1 (Cyclic AMP-responsive element-binding protein 1) activates SMARCA4 [HPRD, SPIKE; PMID 16675956, 20864035]
STK11 (Serine/threonine-protein kinase STK11) acts on SMARCA4 [HINT, HPRD, PhosphoPoint; PMID 11445556, 14676191]
ATR (Serine/threonine-protein kinase ATR) acts on SMARCA4 [SPIKE; PMID 17478428]
CHFR (E3 ubiquitin-protein ligase CHFR) inhibits SMARCA4 [SIGNOR; PMID 22285184]
CSNK1D (Casein kinase I isoform delta) inhibits SMARCA4 [PhosphoSite, SIGNOR; PMID 30177679]
CUL1+FBXW7+SKP1 complex inhibits SMARCA4 [SIGNOR; PMID 30177679]
MYOD1 (Myoblast determination protein 1) activates SMARCA4 [SIGNOR; PMID 17194702]
XPC (DNA repair protein complementing XP-C cells) activates SMARCA4 [SPIKE; PMID 19740755]
Signalling regulators without a cited paper, each activates SMARCA4: BUB1 [PhosphoNetworks, Wang]
STAT1 (Signal transducer and activator of transcription 1-alpha/beta) induces transcription of SMARCA4 [ExTRI, PAZAR, TRRUST, DoRothEA confidence A; PMID 16195385]
Transcription factors without a cited paper, each regulates transcription of SMARCA4: E2F4 [ARACNe-GTEx, PAZAR, RegNetwork, TRED, DoRothEA confidence A]
hsa-miR-139 targets the mRNA of SMARCA4 [miRTarBase; PMID 27605510]
hsa-miR-155-5p targets the mRNA of SMARCA4 [miRTarBase; PMID 28251496]
hsa-miR-21 targets the mRNA of SMARCA4 [miRTarBase; PMID 21317927]
Small molecules without a cited paper, each acts on SMARCA4: 24821094, 24826799, 42611257, 44462760, 444795, 44631912, 46220502, 49846579, 5311497, 5330286, 66558664 [CancerDrugsDB]
HIF1A-AS1 acts on SMARCA4 [ncRDeathDB; PMID 24875884]
Phosphorylation at Ser31 by CSNK1D [PhosphoSite, SIGNOR; PMID 30177679]
Phosphorylation at Ser35 by CSNK1D [PhosphoSite, SIGNOR; PMID 30177679]
Phosphorylation at Ser721 by ATM [PhosphoSite]
Binding partners, no direction known: ACTB [HINT, HPRD, InnateDB, SPIKE; PMID 15985610, 32001526, 35271311, 35477757, 36496390, 9845365, 21300803, 17145710]; ACTL6A [HINT, HPRD, SPIKE; PMID 15985610, 32001526, 35271311, 35477757, 36496390, 9845365, 17145710]; ARID1A [HINT, HPRD, IntAct, Lit-BM-17, SPIKE; PMID 11780067, 11988099, 12200431, 12368262, 15985610, 22140357, 23540691, 23698369, 31759698, 32001526, 34591612, 35271311, 14559996, 15170388, 16287714, 18086889, 20460684, 8895581, 9584200, 9845365, 17145710]; ARID1B [HINT, HPRD, IntAct, Lit-BM-17, SPIKE; PMID 11988099, 12200431, 35271311, 36950384, 15170388, 20086098, 21118156, 17145710]; ARID2 [HINT, HPRD, IntAct, SPIKE; PMID 15985610, 22140357, 35271311, 35477757, 36496390, 17145710]; BRCA1 [HPRD, SPIKE; PMID 10943845, 15034933, 16713569]; CBX5 [HINT, HPRD, Lit-BM-17; PMID 12411497, 19498464, 20011120, 20562864, 15882967]; CCNE1 [BioGRID, HPRD; PMID 11085541, 9891079]; CHD4 [HINT, HPRD, IntAct, Lit-BM-17; PMID 14530259, 28977666, 35271311, 35512704, 11003653, 16217013]; FANCA [HINT, HPRD, IntAct, Lit-BM-17, SPIKE; PMID 11726552, 14499622, 35512704]; MPHOSPH6 [HPRD, SPIKE; PMID 15231747]; MYC [HINT, SPIKE; PMID 14559996, 17353931]; PALS2 [HPRD, SPIKE; PMID 15231747]; PBRM1 [HINT, HPRD, IntAct, SPIKE; PMID 11780067, 12368262, 15985610, 22140357, 35271311, 35477757, 36496390]; PHB1 [DIP, HPRD; PMID 12065415]; PPARG [InnateDB, SPIKE; PMID 14701856]; RB1 [BioGRID, ELM, HINT, HPRD, InnateDB, LMPID, Lit-BM-17, SPIKE; PMID 7923370, 8657132, 12434308, 15485920, 10778858, 17666433, 23438604]; RELB [HPRD, NetPath, SPIKE, Wang; PMID 14743216, 17145710]; REST [BioGRID, SPIKE; PMID 17023429, 12192000, 17145710]; SMARCA4 [HINT, NetPath; PMID 12917342, 26942307, 33216538, 17403683]; SMARCD1 [HINT, IntAct, SPIKE, Wang; PMID 12917342, 15985610, 18303029, 32001526, 33961781, 34591612, 35271311, 35477757, 36496390, 17145710]; SMARCE1 [HINT, HPRD, InnateDB, SPIKE; PMID 12192000, 12368262, 16135788, 19164553, 32001526, 33961781, 35271311, 35477757, 36496390, 17145710]; SP1 [BioGRID, HINT; PMID 15317818, 20969766, 11018012]; SS18 [HINT, HPRD; PMID 23540691, 33961781, 35271311, 14603256]

Intercellular roles and location: extracellular, intracellular, receptor
NetPath pathways: Receptor activator of nuclear factor kappa-B ligand (RANKL); Tumor necrosis factor (TNF) alpha